MNXR104631: Succinate dehydrogenase

Reaction: 2 PMF (MNXM01) [side 1] + FADH2 (MNXM1105762) [side 2] + menaquinone-7 (MNXM12236) [side 2] + 2 H(+) (MNXM1) [side 2] = 2 PMF (MNXM01) [side 2] + menaquinol-7 (MNXM12233) [side 2] + FAD (MNXM1364149) [side 2]
Mass and charge balanced. Transport between compartments.
Compounds:
- PMF (MNXM01; mnx:PMF), H, charge 1, SMILES [H+]
- FADH2 (MNXM1105762; chebi:58307), C27H33N9O15P2, charge -2, SMILES CC1=CC2=C(C=C1C)N(C[C@H](O)[C@H](O)[C@H](O)COP(=O)([O-])OP(=O)([O-])OC[C@H]1O[C@@H](N3C=NC4=C3N=CN=C4N)[C@H](O)[C@@H]1O)C1=C(N2)C(=O)NC(=O)N1
- menaquinone-7 (MNXM12236; chebi:44245), C46H64O2, charge 0, SMILES CC(C)=CCC/C(C)=C/CC/C(C)=C/CC/C(C)=C/CC/C(C)=C/CC/C(C)=C/CC/C(C)=C/CC1=C(C)C(=O)C2=CC=CC=C2C1=O
- H(+) (MNXM1; mnx:PROTON), H, charge 1, SMILES [H+]
- menaquinol-7 (MNXM12233; chebi:64834), C46H66O2, charge 0, SMILES CC(C)=CCC/C(C)=C/CC/C(C)=C/CC/C(C)=C/CC/C(C)=C/CC/C(C)=C/CC/C(C)=C/CC1=C(C)C(O)=C2C=CC=CC2=C1O
- FAD (MNXM1364149; chebi:57692), C27H33N9O15P2, charge 0, SMILES CC1=CC2=C(C=C1C)N(C[C@H](O)[C@H](O)[C@H](O)COP(=O)(O)OP(=O)(O)OC[C@H]1O[C@@H](N3C=NC4=C3N=CN=C4N)[C@H](O)[C@@H]1O)C1=NC(=O)NC(=O)C1=N2

The same reaction in each source database:
- BiGG SUCD5_BS (Succinate dehydrogenase): Flavin adenine dinucleotide oxidized [cytosol] + 2 H+ [cytosol] + Menaquinol 7 C46H66O2 [cytosol] = Flavin adenine dinucleotide reduced [cytosol] + 2 H+ [extracellular] + Menaquinone 7 C46H64O2 [cytosol]
